emamectin benzoate
Rattus norvegicus, Comparative Toxicogenomics Database, MeSH C108024

Interactions in context:
- [cypermethrin co-treated with emamectin benzoate] results in decreased expression of ESR1 mRNA (PMID 37984602)
- [cypermethrin co-treated with emamectin benzoate] results in decreased expression of ESR1 protein (PMID 37984602)
- [cypermethrin co-treated with emamectin benzoate] results in increased expression of FSHB protein (PMID 37984602)
- [cypermethrin co-treated with emamectin benzoate] results in decreased expression of GNRH1 protein (PMID 37984602)
- [cypermethrin co-treated with emamectin benzoate] results in decreased activity of GPX1 protein (PMID 37984602)
- [cypermethrin co-treated with emamectin benzoate] results in increased expression of KISS1 mRNA (PMID 37984602)
- [cypermethrin co-treated with emamectin benzoate] results in increased expression of KISS1 protein (PMID 37984602)
- [cypermethrin co-treated with emamectin benzoate] results in increased expression of KISS1R mRNA (PMID 37984602)
- [cypermethrin co-treated with emamectin benzoate] results in increased expression of KISS1R protein (PMID 37984602)
- [cypermethrin co-treated with emamectin benzoate] results in decreased activity of SOD1 protein (PMID 37984602)

Effects on cell and tissue processes:
- [cypermethrin co-treated with emamectin benzoate] results in increased negative regulation of ovarian follicle development, in Ovary, Ovarian Follicle (PMID 37984602)
- [cypermethrin co-treated with emamectin benzoate] results in increased negative regulation of vasculature development, in Ovary (PMID 37984602)
- [cypermethrin co-treated with emamectin benzoate] results in increased positive regulation of lipid catabolic process, in Ovary, Hypothalamus (PMID 37984602)
